The sphingolipid signaling pathway
Fingolimod for the treatment of neurological diseases—state of play and future perspectives. Robert Brunkhorst, et al. Front Cell Neurosci. 2014;8:283. PMC4162362, F1

The sphingolipid signaling pathway. Sphingolipid signaling molecules are derived from the membrane lipid sphingomyelin and intricately regulated forming a “rheostat” that can be imbalanced in disease states.

Possible Homo sapiens genes, matched automatically to the figure's text: SPNS2, SPHK1, SPHK2
Possible Mus musculus genes, matched automatically to the figure's text: Spns2, Sphk1, Sphk2, oh
